POLR2F
Organism: Homo sapiens
Identifier: P61218
Protein name: DNA-directed RNA polymerases I, II, and III subunit RPABC2

Regulation collected from pathway and interaction resources:
1. CSNK2A2 (Casein kinase II subunit alpha') acts on POLR2F [HPRD, NetworKIN, PhosphoPoint, PhosphoSite, phosphoELM; PMID 11486042, 17570479]
2. CSNK2A1 (Casein kinase II subunit alpha) acts on POLR2F [HPRD, PhosphoSite, phosphoELM; PMID 11486042]
3. GTF2H1 (General transcription factor IIH subunit 1) activates POLR2F [HINT, Wang; PMID 34268577]
4. Signalling regulators without a cited paper, each activates POLR2F: CCNT1, CCNT2, CDK9, ERCC2, ERCC3, GTF2H3, GTF2H4, NFIA, NFIB, NFIC, NFIX, SSB [Wang]
5. Phosphorylation at Ser2 by CSNK2A2 [HPRD, KEA, PhosphoSite, phosphoELM; PMID 11486042, 17570479]; CSNK2A1 [HPRD, KEA, PhosphoSite, phosphoELM; PMID 11486042]
6. Binding partners, no direction known: GTF2F1 [HINT, Wang; PMID 26496610, 35271311]; MED19 [HINT, SPIKE; PMID 15175163, 21729782, 17145710]; MED26 [HINT, SPIKE; PMID 15175163, 21729782, 17145710]; POLR2A [HINT, HPRD, Wang; PMID 19240132, 26496610, 27193682, 30190596, 31110295, 33707221, 33767390, 33961781, 35271311, 9201987]; POLR2B [HINT, Wang; PMID 26496610, 27193682, 31110295, 33707221, 33767390, 33961781, 35271311]; POLR2C [HINT, HPRD, Wang; PMID 26496610, 33961781, 35271311, 9201987]; POLR2D [HINT, Wang; PMID 33961781, 35271311]; POLR2E [HINT, HPRD, Wang; PMID 26496610, 27193682, 30190596, 31110295, 33335104, 33558764, 33558766, 33674783, 33707221, 33767390, 33961781, 34671025, 34675218, 34887565, 35271311, 36271492, 37165065, 9201987]; POLR2G [HINT, HPRD, Wang; PMID 26496610, 27193682, 30190596, 31110295, 33707221, 33767390, 33961781, 35271311, 9201987]; POLR2H [HINT, Wang; PMID 26496610, 33961781, 35271311]; POLR2I [HINT, Wang; PMID 26496610, 33961781, 35271311]; POLR2J [HINT, Wang; PMID 26496610, 33961781, 35271311]; POLR2K [HINT, Wang; PMID 35271311, 9201987]; POLR2L [HINT, Wang; PMID 33961781, 35271311]; POLR3A [HINT, Wang; PMID 26496610, 33335104, 33558764, 33558766, 33674783, 33961781, 34675218, 35271311, 37165065]; POLR3B [HINT, Wang; PMID 26496610, 33335104, 33558764, 33558766, 33674783, 33961781, 34675218, 35271311, 37165065]; POLR3D [HINT, Wang; PMID 26496610, 33961781, 35271311]; POLR3E [HINT, Wang; PMID 26496610, 33961781, 35271311]; POLR3F [HINT, Wang; PMID 26496610, 33961781, 35271311]; POLR3H [HINT, Wang; PMID 26496610, 33335104, 33558764, 33558766, 33674783, 33961781, 34675218, 35271311, 37165065]

Intercellular roles and location: intracellular